Organism: Ignicoccus hospitalis (strain KIN4/I / DSM 18386 / JCM 14125)

Sub-pathway: 5-formamido-1-(5-phospho-D-ribosyl)imidazole-4-carboxamide from 5-amino-1-(5-phospho-D-ribosyl)imidazole-4-carboxamide (formate route)
Step 1 of 1: 5-formaminoimidazole-4-carboxamide-1-(beta)-D-ribofuranosyl 5'-monophosphate synthetase, gene purP (Igni_0442), UniProt A8A9M3, EC 6.3.4.23
  5-amino-1-(5-phospho-beta-D-ribosyl)imidazole-4-carboxamide + formate + ATP = 5-formamido-1-(5-phospho-D-ribosyl)imidazole-4-carboxamide + ADP + phosphate [RHEA:24836]
  Cofactors: Mg(2+), Mn(2+)
  Evidence for the pathway: by sequence model

Sub-pathway: N(2)-formyl-N(1)-(5-phospho-D-ribosyl)glycinamide from N(1)-(5-phospho-D-ribosyl)glycinamide (formate route)
Step 1 of 1: Formate-dependent phosphoribosylglycinamide formyltransferase, gene purT (Igni_1416), UniProt A8ACE0, EC 6.3.1.21
  N(1)-(5-phospho-beta-D-ribosyl)glycinamide + formate + ATP => N(2)-formyl-N(1)-(5-phospho-beta-D-ribosyl)glycinamide + ADP + phosphate + H(+) [RHEA:24829]
  Function: Involved in the de novo purine biosynthesis. Catalyzes the transfer of formate to 5-phospho-ribosyl-glycinamide (GAR), producing 5-phospho-ribosyl-N-formylglycinamide (FGAR). Formate is provided by PurU via hydrolysis of 10-formyl-tetrahydrofolate.
  Evidence for the pathway: by sequence model

Sub-pathway: 5-amino-1-(5-phospho-D-ribosyl)imidazole from N(2)-formyl-N(1)-(5-phospho-D-ribosyl)glycinamide
Step 1 of 2: Phosphoribosylformylglycinamidine synthase subunit PurL, gene purL (Igni_1252), UniProt A8ABX6, EC 6.3.5.3
  N(2)-formyl-N(1)-(5-phospho-beta-D-ribosyl)glycinamide + L-glutamine + ATP + H2O = 2-formamido-N(1)-(5-O-phospho-beta-D-ribosyl)acetamidine + L-glutamate + ADP + phosphate + H(+) [RHEA:17129]
  Location: Cytoplasm
  Function: Part of the phosphoribosylformylglycinamidine synthase complex involved in the purines biosynthetic pathway. Catalyzes the ATP-dependent conversion of formylglycinamide ribonucleotide (FGAR) and glutamine to yield formylglycinamidine ribonucleotide (FGAM) and glutamate. The FGAM synthase complex is composed of three subunits. PurQ produces an ammonia molecule by converting glutamine to glutamate. PurL transfers the ammonia molecule to FGAR to form FGAM in an ATP-dependent manner. PurS interacts with PurQ and PurL and is thought to assist in the transfer of the ammonia molecule from PurQ to PurL.
  Evidence for the pathway: by sequence model

Pathway: IMP biosynthesis via de novo pathway (purine metabolism) in Ignicoccus hospitalis (strain KIN4/I / DSM 18386 / JCM 14125).
